MNXR101535: Omega-3 desaturase (18:3(9Z,12Z,15Z)/16:0) (MGDG)

Reaction: Monogalactosyldiacylglycerol (1-(9Z,12Z)-octadecadienoyl,2-hexadecanoyl, 18:2(9Z,12Z)/16:0) + an oxidized ferredoxin [iron-sulfur] cluster + O2 + 4 NADPH = Monogalactosyldiacylglycerol (1-(9Z,12Z,15Z)-octadecatrienoyl,2-hexadecanoyl, 18:3(9Z,12Z,15Z)/16:0) + a reduced ferredoxin [iron-sulfur] cluster + 4 NADP(+) + 2 H2O
Not balanced or not checked.

The same reaction in each source database:
- BiGG MGDGW3DS1839Z12Z15Z160 (Omega-3 desaturase (18:3(9Z,12Z,15Z)/16:0) (MGDG)): Reduced ferredoxin + 2 H2O H2O + Monogalactosyldiacylglycerol (1-(9Z,12Z,15Z)-octadecatrienoyl,2-hexadecanoyl, 18:3(9Z,12Z,15Z)/16:0) + 4 Nicotinamide adenine dinucleotide phosphate = Oxidized ferredoxin + Monogalactosyldiacylglycerol (1-(9Z,12Z)-octadecadienoyl,2-hexadecanoyl, 18:2(9Z,12Z)/16:0) + 4 Nicotinamide adenine dinucleotide phosphate - reduced + O2 O2
- ModelSEED rxn34980 (omega-3 desaturase (18:3(9Z,12Z,15Z)/16:0) (MGDG); R_MGDGW3DS1839Z12Z15Z160): 4 NADPH + O2 + Oxidizedferredoxin + Monogalactosyldiacylglycerol (1-(9Z,12Z)-octadecadienoyl,2-hexadecanoyl, 18:2(9Z,12Z)/16:0) = 2 H2O + 4 NADP + Reducedferredoxin + Monogalactosyldiacylglycerol (1-(9Z,12Z,15Z)-octadecatrienoyl,2-hexadecanoyl, 18:3(9Z,12Z,15Z)/16:0)
